PI3K/AKT/mTOR signaling pathway activation in HPV-positive HNCs
PI3K/AKT/mTOR Signaling Pathway in HPV-Driven Head and Neck Carcinogenesis: Therapeutic Implications. Francisco Aguayo, et al. Biology (Basel). 2023 May;12(5). PMC10215516, F2

PI3K/AKT/mTOR signaling pathway activation in HPV-positive HNCs. Episomal HPV expresses E2/E4/E5 (high levels) to induce mTOR activation and HNC progression. In addition, episomal and integrated forms of HPV overexpress E6/E7 to promote p53/pRb downregulation and PI3K/Akt/mTOR activation. HR-HPV E6/E7 induce TKR upregulation with E6, promoting Akt phosphorylation and mTOR activation, in turn leading to cancer progression.

Text mining of the figure suggests these Homo sapiens genes: PTEN, SLPI, MTOR
